Dietary Phytochemicals Targeting Nrf2 to Enhance the Radiosensitivity of Cancer
Dietary Phytochemicals Targeting Nrf2 to Enhance the Radiosensitivity of Cancer. Pinghan Wang, et al. Oxid Med Cell Longev. 2022;2022:7848811. PMC8967572, F3

Schematic representation of the Keap1-Nrf2-ARE pathway. Under basal condition, the DLG and ETGE motifs of Nrf2 interact with the BTB domain contained within Keap1, which brings Nrf2 to the Cul3-based ubiquitin E3 ligase and targets the 26S proteasome for degradation in cytoplasm. Under stressed condition, the modified cysteine residues disturb the binding between Keap1 and Cul3, which protect Nrf2 from proteasomal degradation. The accumulated Nrf2 subsequently translocates into the nucleus, dimerizes with sMaf, and binds to the ARE which is located in the promoter of the target cytoprotective genes, ultimately driving their robust expression.
